citrate---CoA ligase
EC 6.2.1.18
Class: Ligases > Forming carbon-sulfur bonds > Acid-thiol ligases
Systematic name: citrate:CoA ligase (ADP-forming)
Also called: citryl-CoA synthetase; citrate:CoA ligase; citrate thiokinase

Reaction:
- ATP + citrate + CoA = ADP + phosphate + (3S)-citryl-CoA

Reactions in KEGG:
- ATP + Citrate + CoA <=> ADP + Orthophosphate + (3S)-Citryl-CoA (R01322)

Substrates:
- ATP; citrate; CoA

Products:
- ADP; phosphate; (3S)-citryl-CoA

Pathways:
- Carbon fixation pathways in prokaryotes (map00720)
- Metabolic pathways (map01100)
- Microbial metabolism in diverse environments (map01120)

Comment:
- The enzyme is a component of EC 2.3.3.8 ATP citrate synthase.

Orthologs:
- citryl-CoA synthetase large subunit (ccsA, K15232)

History:
- EC 6.2.1.18 created 1986

References:
- Lill U et al. Isolation of enzymically active fragments formed by limited proteolysis of ATP citrate lyase. Eur J Biochem 125:645-50 (1982) PMID:6749502
- Aoshima M et al. A novel enzyme, citryl-CoA synthetase, catalysing the first step of the citrate cleavage reaction in Hydrogenobacter thermophilus TK-6. Mol Microbiol 52:751-61 (2004) PMID:15101981
